Organism: Escherichia coli K-12 MG1655
Location: Cell inner membrane; Multi-pass membrane protein
General function: Amino acid transport and metabolism
Specific function: Specific function unknown

References:
PMID 9278503, PMID 15919996, PMID 16738553

Protein: Inner membrane protein ygaZ (ygaZ, b2682, UniProt P76630)